HPV E6 to Notch signaling pathway
KEGG network element N00382, Homo sapiens
Type: Pathogen

Definition:
E6 -> (NFX1+PSEN1) -> NOTCH -> (NICD+RBPJ+MAML) => (HES1,HEY1)

Steps:
1) E6 (Alphapapillomavirus protein E6) activates (NFX1+PSEN1).
2) (NFX1+PSEN1) activates NOTCH (NOTCH1, NOTCH2, NOTCH3, NOTCH4).
3) NOTCH leads to (NICD+RBPJ+MAML) (Notch intracellular domain+(RBPJ, RBPJL)+(MAML1, MAML2, MAML3)).
4) (NICD+RBPJ+MAML) induces expression of (HES1,HEY1).

Perturbants:
* K21807 (E6)  E6; HPV protein E6

Metabolites:
* Notch intracellular domain (C22528)

Genes:
* NFX1; nuclear transcription factor, X-box binding 1 (GeneID 4799)
* PSEN1; presenilin 1 (GeneID 5663)
* NOTCH1; notch 1 (GeneID 4851)
* NOTCH2; notch 2 (GeneID 4853)
* NOTCH3; notch 3 (GeneID 4854)
* NOTCH4; notch 4 (GeneID 4855)
* RBPJ; recombination signal binding protein for immunoglobulin kappa J region (GeneID 3516)
* RBPJL; recombination signal binding protein for immunoglobulin kappa J region like (GeneID 11317)
* MAML1; mastermind like transcriptional coactivator 1 (GeneID 9794)
* MAML2; mastermind like transcriptional coactivator 2 (GeneID 84441)
* MAML3; mastermind like transcriptional coactivator 3 (GeneID 55534)
* HES1; hes family bHLH transcription factor 1 (GeneID 3280)
* HEY1; hes related family bHLH transcription factor with YRPW motif 1 (GeneID 23462)

Network maps:
* NOTCH signaling (nt06511)
* Human papillomavirus (HPV) (nt06166)

Pathways:
* Human papillomavirus infection (hsa05165)

Diseases:
* Cervical cancer (H00030)

References:
* Chen J. Signaling pathways in HPV-associated cancers and therapeutic implications. Rev Med Virol 25 Suppl 1:24-53 (2015) doi:10.1002/rmv.1823
* Veeraraghavalu K et al. Papillomavirus-mediated neoplastic progression is associated with reciprocal changes in JAGGED1 and manic fringe expression linked to notch activation. J Virol 78:8687-700 (2004) doi:10.1128/JVI.78.16.8687-8700.2004
* Vliet-Gregg PA et al. NFX1-123 and human papillomavirus 16E6 increase Notch expression in keratinocytes. J Virol 87:13741-50 (2013) doi:10.1128/JVI.02582-13
